Regulon: Zur regulon
Species: Zymomonas mobilis subsp. mobilis ZM4
Database: RegPrecise 3
Biological process: Zinc homeostasis
Effector: Zinc ion, (Zn2+)
Regulator family: FUR
Regulator locus tag: ZMO1235
Regulog: Zur - Sphingomonadales
Regulator type: Transcription factor
Regulation mode: repressor
Size: 7 genes in 6 operons
Method: comparative genomics reconstruction; positions are relative to the first gene's start codon

Regulated operons:
- feoA-feoB. Site: ACATTGTTATGTTATAATATTAC at -186 (score 6). Genes: feoA (ZMO1540): Ferrous iron transport protein A; feoB (ZMO1541): Ferrous iron transport protein B.
- omr3. Site: TTAATGTTTTATTATAAAATAAT at -154 (score 5.2). Genes: omr3 (ZMO1822): Predicted zinc-regulated TonB-dependent outer membrane transporter.
- czdD. Site: GTAATGTGATATTATAACTTTTG at -53 (score 5.3). Genes: czdD (ZMO0866): Cobalt-zinc-cadmium resistance protein CzcD.
- omr1. Site: GATATGATATATTATATCATCTA at -35 (score 5.3). Genes: omr1 (ZMO0795): Predicted zinc-regulated TonB-dependent outer membrane transporter.
- PF03203. Site: CCGCCGTTACGTTGTAACATATA at -110 (score 5). Genes: PF03203 (ZMO0885): MerC-like membrane protein.
- omr2. Site: GAAATGTTATGTTATCACATAAC at -46 (score 6). Genes: omr2 (ZMO0902): Predicted zinc-regulated TonB-dependent outer membrane transporter.
